Vesico-Ureteral Reflux
Organism: Homo sapiens
Source: DisGeNet, disease

Members (3):
- ROBO2, SOX17, TNXB